Engineered hucMSC-sEV and mechanisms in modulating macrophages and treating cisplatin-induced AKI
Therapeutic role of hucMSC-sEV-enriched miR-13896 in cisplatin-induced acute kidney injury through M2 macrophage polarization. Can Jin, et al. Cell Biol Toxicol. 2025 Feb 24;41(1). PMC11850457, F8

Schematic illustration of engineered hucMSC-sEV and mechanisms in modulating macrophages and treating cisplatin-induced AKI. Engineered hucMSC-sEV were prepared though electroporation with miR-13896 mimic. These modified hucMSC-sEV exhibited protective effects against cisplatin-induced AKI. Mechanically, miR-13896 was found to inhibit Tradd/NF-κB pathway and promote macrophages shifting from M1 to M2 phenotype to alleviate inflammation. (The figure was created by Figdraw)
